MNXR206645: reaction in the MetaNetX namespace

Reaction: 3(S)-hydroxy-docosa-10,13,16,19-all-cis-tetraenoyl-CoA (MNXM1560351) = trans,cis,cis,cis,cis-2,10,13,16,19-docosapentaenoyl-CoA (MNXM1560353) + H2O (WATER)
Mass and charge balanced.
Compounds:
- 3(S)-hydroxy-docosa-10,13,16,19-all-cis-tetraenoyl-CoA (MNXM1560351; vmhM:CE4848), C43H66N7O18P3S, charge -4, SMILES CCC=CCC=CCC=CCC=CCCCCCCC(O)CC(=O)SCCN=C([O-])CCN=C([O-])C(O)C(C)(C)COP(=O)(O)OP(=O)(O)OCC1OC(N2C=NC3=C(N)N=CN=C32)C(O)C1OP(=O)([O-])[O-]
- trans,cis,cis,cis,cis-2,10,13,16,19-docosapentaenoyl-CoA (MNXM1560353; vmhM:CE4852), C43H64N7O17P3S, charge -4, SMILES CCC=CCC=CCC=CCC=CCCCCCCC=CC(=O)SCCN=C([O-])CCN=C([O-])C(O)C(C)(C)COP(=O)(O)OP(=O)(O)OCC1OC(N2C=NC3=C(N)N=CN=C32)C(O)C1OP(=O)([O-])[O-]
- H2O (WATER; mnx:WATER), H2O, charge 0, SMILES [H]O[H]

The same reaction in each source database:
- VMH RE3172C: 3(S)-hydroxy-docosa-10,13,16,19-all-cis-tetraenoyl-CoA => Water + trans,cis,cis,cis,cis-2,10,13,16,19-docosapentaenoyl-CoA
- VMH RE3172R: 3(S)-hydroxy-docosa-10,13,16,19-all-cis-tetraenoyl-CoA => Water + trans,cis,cis,cis,cis-2,10,13,16,19-docosapentaenoyl-CoA
